Primary Mast Cell Disease on Hemostasis and Erythropoiesis
Effects of Primary Mast Cell Disease on Hemostasis and Erythropoiesis. Holger Seidel, et al. Int J Mol Sci. 2021 Aug;22(16):8960. PMC8396658, F1

The involvement of mast cell mediators in the coagulation and kallikrein–kinin system. The figure illustrates the effects that mast cells mediators released upon activation during anaphylaxis exert in the kallikrein–kinin, coagulation, and fibrinolytic systems. Solid lines represent activated pathways. Dashed lines are inhibitory pathways. Kinin-forming system factors are represented in blue; the fibrinolytic system is represented in red; the common coagulation pathway in dark purple; the extrinsic coagulation pathway in medium purple; the intrinsic coagulation pathway in light purple. PolyP, polyphosphates; TF, tissue factor; PK, prekallikrein; KK, Kallikrein; BK, bradykinin; HK, high molecular-weight kininogen; tPA, tissue plasminogen activator; uPA, urokinase plasminogen activator; FDP, fibrin degradation products; PAF, platelet-activating factor. (Legend and figure adapted from []).
